EBP (Homo sapiens): relations recorded in Recon X
These relations were computed from reaction records, so a cited paper may support only one of the underlying steps.

EBP catalyses a step that follows the step catalysed by DHCR24 [PMID 10391218, 10391219, 11519011, 14404284, 17984220, 19520779 and 2 more]; HSD17B4 [PMID 10391219, 12829805].
EBP catalyses a step that precedes the step catalysed by DHCR24 [PMID 3037232, 9894009, 10391219, 11519011, 12133002, 17984220 and 2 more]; ECHS1 [PMID 7946524, 10391219]; SC5D [PMID 2422166, 3997841, 9291139, 9894009, 10344195, 10391218 and 8 more]; TUBA8 [PMID 7946524, 10391219].
EBP controls consumption of 5alpha-cholest-7-en-3beta-ol [PMID 11111101]; 5alpha-cholest-8-en-3beta-ol [PMID 10391218, 10391219, 11111101, 11969204, 14404284, 26114596]; zymosterol [PMID 2422166, 9894009, 10391218, 10391219, 12133002].
EBP controls production of 5alpha-cholest-7-en-3beta-ol [PMID 10391218, 10391219, 11111101, 11969204, 14404284, 26114596]; 5alpha-cholest-8-en-3beta-ol [PMID 11111101]; 5alpha-cholesta-7,24-dien-3beta-ol [PMID 2422166, 9894009, 10391218, 10391219, 12133002].